MNXR137112: gly-glu-L transport via proton symport

Reaction: PMF (MNXM01) [side 1] + Gly glu L (MNXM8667) [side 1] = PMF (MNXM01) [side 2] + Gly glu L (MNXM8667) [side 2]
Mass and charge balanced. Transport between compartments.

The same reaction in each source database:
- ModelSEED rxn12600 (gly-glu-L transport via proton symport): H+ [outside] + gly-glu-L [outside] = H+ [inside] + gly-glu-L [inside]
